MNXR197001: reaction in the MetaNetX namespace

Reaction: 2,4,6-trioxohexanoate + H(+) = benzene-1,2,4-triol + O2
Mass and charge balanced.
EC numbers: 1.13.11.M3

The same reaction in each source database:
- MetaCyc RXN-17560: hydroxyquinol + dioxygen = 2,4,6-trioxohexanoate + H+
